A KEGG ortholog group

Functional classification
- KEGG Orthology (KO) > Brite Hierarchies > Protein families: signaling and cellular processes > Cytoskeleton proteins
- Cytoskeleton proteins > Eukaryotic cytoskeleton proteins > Microtubules > Tubulin-binding proteins > Tubulin modification proteins > Other tubulin modification proteins

This ortholog is tubulin--tyrosine ligase like protein 10.
KEGG ortholog K23628
Symbol: TTLL10
EC: 6.3.2.-

Genes in model organisms
- Homo sapiens (human): TTLL10
- Mus musculus (house mouse): Ttll10
- Rattus norvegicus (rat): Ttll10
- Danio rerio (zebrafish): ttll10

Cross-references
- GO: 0070735

References
- Rogowski K et al. Evolutionary divergence of enzymatic mechanisms for posttranslational polyglycylation. Cell 137:1076-87 (2009) PMID:19524510
